Hh signaling in animals
Deconstructing the Hedgehog Pathway in Development and Disease. Leni Jacob, et al. Science. ;318(5847):66-68. PMC3791603, Fig. 1

Hh signaling in animals. (A) Hh production is highly conserved between Drosophila and mammals (middle). Autocatalytic cleavage of the Hh precursor protein yields a cholesterol-modified signaling peptide (HhN), which is further palmitoylated by Skinny Hedgehog (Ski), then released from the cell by Disp (Drosophila) or Disp1 (mammals). In Drosophila (left), the released lipophilic HhN is incorporated into lipophorin complexes (not shown) and distributed to other cells with the help of heparan sulfate proteoglycans (Dally and Dlp; also not shown). The suppressive action of Ptc or Ptch1 on Smo is conserved in Hh-responsive cells from Drosophila (left) and mammals (right). Members of the CDO receptor family (not shown), including Ihog, facilitate Hh binding and inhibition of Ptc or Ptch1, allowing activation of Smo. In Drosophila, Dlp also appears to facilitate Hh response. Smo-mediated regulation of Ci (Drosophila) or Gli (mammals) nuclear localization and proteolytic processing into a repressor (CiR or Gli3R) depends on Cos2, Fu, and Su(fu) in Drosophila, and proteins that function in the primary cilium in mammals. The mechanism by which Smo inhibits the pathway suppressor Su(fu) in mammals is unknown. (B) Tumors with aberrant Hh pathway activity in Gorlin’s syndrome, as well as their sporadic counterparts, frequently harbor mutations in Ptch1. Other tumors for which molecular lesions have not been defined also exhibit aberrant Hh pathway response. References for most of the tumors described here can be found in ().

Possible Homo sapiens genes, matched automatically to the figure's text: SMO, DISP1, SKI, SUFU
